MYO1 (SGD:S000001065)
Organism: Saccharomyces cerevisiae S288C
Type: Gene Ontology causal activity model

Annotated activities:
- MYO1 acts in mitotic actomyosin contractile ring contraction [mutant phenotype: PMID 9864366]
- MYO1 acts in mitotic actomyosin contractile ring assembly (part of mitotic cytokinesis) [mutant phenotype: PMID 21173112]
- MYO1 acts in actin filament bundle retrograde transport [mutant phenotype: PMID 41196235]
- MYO1 acts in primary cell septum biogenesis (part of mitotic cytokinesis) [mutant phenotype: PMID 21173112]
- MYO1 acts in mitotic actomyosin contractile ring assembly [mutant phenotype: PMID 9732290]
- MYO1 acts in mitotic actomyosin contractile ring contraction (part of mitotic cytokinesis) [mutant phenotype: PMID 21173112]
- MYO1 acts in septum digestion after cytokinesis [mutant phenotype: PMID 9732290]
- MYO1 acts in protein localization to mitotic actomyosin contractile ring (input MLC2) [direct assay: PMID 15210731]
- MYO1 acts in protein localization to mitotic actomyosin contractile ring (input HOF1) [mutant phenotype: PMID 23468521]
- MYO1 has myosin II light chain binding; input MLC1 [physical interaction: PMID 11082046]
- MYO1 has myosin light chain binding; input MLC1 [physical interaction: PMID 15210731]
- MYO1 has myosin light chain binding; input MLC2 [physical interaction: PMID 15210731]
- MYO1 has protein binding; input IQG1 [physical interaction: PMID 11082046]
- MYO1 has protein binding; input BNI1 [physical interaction: PMID 21173112]
- MYO1 has protein binding; input HOF1 [physical interaction: PMID 23468521]
Other statements:
- MYO1 (located in cellular bud neck contractile ring) [direct assay: PMID 9442111]
- MYO1 (located in cellular bud neck) [direct assay: PMID 9732290]
- MYO1 (located in incipient cellular bud site) [direct assay: PMID 9732290]
- MYO1 (part of myosin II complex) [physical interaction: PMID 15210731]